p21-activated kinase 2
KEGG ortholog K04410
Symbol: PAK2
EC: 2.7.11.1

Pathways:
MAPK signaling pathway (map04010)
ErbB signaling pathway (map04012)
Ras signaling pathway (map04014)
Axon guidance (map04360)
Focal adhesion (map04510)
IgSF CAM signaling (map04517)
T cell receptor signaling pathway (map04660)
Regulation of actin cytoskeleton (map04810)
Pathogenic Escherichia coli infection (map05130)
Human immunodeficiency virus 1 infection (map05170)
Renal cell carcinoma (map05211)

Diseases:
Knobloch syndrome (H02074)

Functional classification:
KEGG Orthology (KO) > Brite Hierarchies > Protein families: metabolism > Protein kinases
Enzymes > 2. Transferases > 2.7  Transferring phosphorus-containing groups > 2.7.11  Protein-serine/threonine kinases > 2.7.11.1  non-specific serine/threonine protein kinase
Protein kinases > Serine/threonine kinases: STE group > STE20 family

Genes in model organisms:
Homo sapiens (human): PAK2
Mus musculus (house mouse): Pak2
Rattus norvegicus (rat): Pak2
Danio rerio (zebrafish): pak2a, pak2b

References:
Martin GA et al. A novel serine kinase activated by rac1/CDC42Hs-dependent autophosphorylation is related to PAK65 and STE20. EMBO J 14:1970-8 (1995) PMID:7744004
